SPTLC1: pathway-derived functional interactions
Reactome functional interaction network. Organism: Homo sapiens.

SPTLC1 is functionally linked, without direction, to [same complex] SPTLC2, SPTLC3, SPTSSA, SPTSSB.
SPTLC1 is inhibited by (-) [inhibition] ORMDL1, ORMDL2, ORMDL3.